Tnfrsf4 (MGI:MGI:104512)
GO-CAM causal activity model. Organism: Mus musculus.

Annotated activities:
- Tnfrsf4 acts causally upstream of or within regulation of protein kinase activity [PMID 14730361]
- Tnfrsf4 acts causally upstream of or within cellular defense response [PMID 10586044]
- Tnfrsf4 acts causally upstream of or within regulation of apoptotic process [PMID 14730361]
- Tnfrsf4 acts causally upstream of or within negative regulation of cytokine production [PMID 14635034]
- Tnfrsf4 acts causally upstream of or within inflammatory response [PMID 14730361]
- Tnfrsf4 has tumor necrosis factor receptor activity [PMID 14635034]
Other statements:
- Tnfrsf4 (located in external side of plasma membrane (part of CD4-positive, alpha-beta T cell)) [PMID 16301745]
- Tnfrsf4 (located in external side of plasma membrane (part of T cell; part of spleen)) [PMID 19008373]
- Tnfrsf4 (located in plasma membrane) [PMID 10586044]